A drug

## Properties
- Formula: C21H27NO
- Exact mass: 309.2093
- Mol weight: 309.44

## Efficacy
- Anti-emetic

## Pathways of the targets
- Neuroactive ligand-receptor interaction (hsa04080)
- Cholinergic synapse (hsa04725)

The drug described above: Diphenidol (USAN/INN)
KEGG drug D03858

## Classification
- Risk category of Japanese OTC drugs > Second-class OTC drugs > Inorganic and organic chemicals > Diphenidol
- Target-based classification of drugs > G Protein-coupled receptors > Rhodopsin family > Acetylcholine (muscarinic) > CHRM

## Comment
- Same as: C06961
- Chemical structure group: DG02880
- Product (DG02880): D01318<JP>

## Cross-references
- CAS: 972-02-1
- PubChem: 17397943
- ChEBI: 4638
- LigandBox: D03858
- NIKKAJI: J7.202H
